RHEA:15349: glutamate N-acetyltransferase

Enzyme classification: EC 2.3.1.35, glutamate N-acetyltransferase
Equation: N(2)-acetyl-L-ornithine + L-glutamate = N-acetyl-L-glutamate + L-ornithine
Left side:
- N(2)-acetyl-L-ornithine [N2-acetyl-L-ornithine zwitterion]: CHEBI:57805; formula C7H14N2O3, charge 0; SMILES CC(=O)N[C@@H](CCC[NH3+])C(=O)[O-]
- L-glutamate [L-glutamate(1−)]: CHEBI:29985; formula C5H8NO4, charge -1; SMILES [NH3+][C@@H](CCC(=O)[O-])C(=O)[O-]
Right side:
- N-acetyl-L-glutamate [N-acetyl-L-glutamate(2−)]: CHEBI:44337; formula C7H9NO5, charge -2; SMILES CC(=O)N[C@@H](CCC(=O)[O-])C(=O)[O-]
- L-ornithine [L-ornithinium(1+)]: CHEBI:46911; formula C5H13N2O2, charge 1; SMILES [NH3+]CCC[C@H]([NH3+])C(=O)[O-]
Reaction SMILES (left to right): CC(=O)N[C@@H](CCC[NH3+])C(=O)[O-].[NH3+][C@@H](CCC(=O)[O-])C(=O)[O-]>>CC(=O)N[C@@H](CCC(=O)[O-])C(=O)[O-].[NH3+]CCC[C@H]([NH3+])C(=O)[O-]
Status: approved, chemically balanced.
Gene Ontology function: GO:0004358 L-glutamate N-acetyltransferase activity, acting on acetyl-L-ornithine as donor
Cross-references: MetaCyc GLUTAMATE-N-ACETYLTRANSFERASE-RXN; KEGG R02282

Enzymes curated in Swiss-Prot (223 proteins, 216 organisms):
- Geobacillus stearothermophilus (Bacillus stearothermophilus): argJ, Arginine biosynthesis bifunctional protein ArgJ (Q07908; experimental; PMID:10931207)
- Methanocaldococcus jannaschii (strain ATCC 43067 / DSM 2661 / JAL-1 / JCM 10045 / NBRC 100440) (Methanococcus jannaschii): argJ, Glutamate N-acetyltransferase (Q57645; experimental; PMID:10931207)
- Streptomyces clavuligerus: oat2, Glutamate N-acetyltransferase Oat2 (P0DJQ5; experimental; PMID:11985581); argJ3, Arginine biosynthesis bifunctional protein ArgJ 3 (P0DJQ6; by sequence model); argJ2, Arginine biosynthesis bifunctional protein ArgJ 2 (P62252; by sequence model); argJ1, Arginine biosynthesis bifunctional protein ArgJ 1 (Q9LCS7; by sequence model)
- Thermotoga neapolitana (strain ATCC 49049 / DSM 4359 / NBRC 107923 / NS-E): argJ, Arginine biosynthesis bifunctional protein ArgJ (Q9Z4S1; experimental; PMID:10931207)
- Acinetobacter baylyi (strain ATCC 33305 / BD413 / ADP1): argJ, Arginine biosynthesis bifunctional protein ArgJ (Q6FED8; by sequence model)
- Agrobacterium fabrum (strain C58 / ATCC 33970) (Agrobacterium tumefaciens (strain C58)): argJ, Arginine biosynthesis bifunctional protein ArgJ (Q8UA56; by sequence model)
- Ajellomyces capsulatus (strain G186AR / H82 / ATCC MYA-2454 / RMSCC 2432) (Darling's disease fungus) (Histoplasma capsulatum): HCBG_02095, Arginine biosynthesis bifunctional protein ArgJ, mitochondrial (C0NE02; by sequence model)
- Ajellomyces capsulatus (strain H143) (Darling's disease fungus) (Histoplasma capsulatum): HCDG_09319, Arginine biosynthesis bifunctional protein ArgJ, mitochondrial (C6HSY8; by sequence model)
- Ajellomyces dermatitidis (strain ER-3 / ATCC MYA-2586) (Blastomyces dermatitidis): BDCG_09234, Arginine biosynthesis bifunctional protein ArgJ, mitochondrial (C5GXZ4; by sequence model)
- Aquifex aeolicus (strain VF5): argJ, Arginine biosynthesis bifunctional protein ArgJ (O67100; by sequence model)
- Arabidopsis thaliana (Mouse-ear cress): At2g37500, Arginine biosynthesis bifunctional protein ArgJ, chloroplastic (Q9ZUR7; by sequence model)
- Archaeoglobus fulgidus (strain ATCC 49558 / DSM 4304 / JCM 9628 / NBRC 100126 / VC-16): argJ, Arginine biosynthesis bifunctional protein ArgJ (O29118; by sequence model)
- Aromatoleum aromaticum (strain DSM 19018 / LMG 30748 / EbN1) (Azoarcus sp. (strain EbN1)): argJ, Arginine biosynthesis bifunctional protein ArgJ (Q5P706; by sequence model)
- Arthroderma otae (strain ATCC MYA-4605 / CBS 113480) (Microsporum canis): MCYG_01725, Arginine biosynthesis bifunctional protein ArgJ, mitochondrial (C5FHS6; by sequence model)
- Aspergillus clavatus (strain ATCC 1007 / CBS 513.65 / DSM 816 / NCTC 3887 / NRRL 1 / QM 1276 / 107): ACLA_012400, Arginine biosynthesis bifunctional protein ArgJ, mitochondrial (A1CAP4; by sequence model)
- Aspergillus fischeri (strain ATCC 1020 / DSM 3700 / CBS 544.65 / FGSC A1164 / JCM 1740 / NRRL 181 / WB 181) (Neosartorya fischeri): NFIA_079180, Arginine biosynthesis bifunctional protein ArgJ, mitochondrial (A1DF20; by sequence model)
- Aspergillus flavus (strain ATCC 200026 / FGSC A1120 / IAM 13836 / NRRL 3357 / JCM 12722 / SRRC 167): AFLA_061910, Arginine biosynthesis bifunctional protein ArgJ, mitochondrial (B8NEJ3; by sequence model)
- Aspergillus fumigatus (strain ATCC MYA-4609 / CBS 101355 / FGSC A1100 / Af293) (Neosartorya fumigata): AFUA_5G08120, Arginine biosynthesis bifunctional protein ArgJ, mitochondrial (Q4WUE0; by sequence model)
- Aspergillus fumigatus (strain CBS 144.89 / FGSC A1163 / CEA10) (Neosartorya fumigata): AFUB_055650, Arginine biosynthesis bifunctional protein ArgJ, mitochondrial (B0Y3W4; by sequence model)
- Aspergillus nidulans (strain FGSC A4 / ATCC 38163 / CBS 112.46 / NRRL 194 / M139) (Emericella nidulans): ornA, Arginine biosynthesis bifunctional protein ArgJ, mitochondrial (Q5AVF8; by sequence model)
- Aspergillus niger (strain ATCC MYA-4892 / CBS 513.88 / FGSC A1513): An03g04330, Arginine biosynthesis bifunctional protein ArgJ, mitochondrial (A2QGS5; by sequence model)
- Aspergillus oryzae (strain ATCC 42149 / RIB 40) (Yellow koji mold): AO090701000729, Arginine biosynthesis bifunctional protein ArgJ, mitochondrial (Q2U7R8; by sequence model)
- Aspergillus terreus (strain NIH 2624 / FGSC A1156): ATEG_08315, Arginine biosynthesis bifunctional protein ArgJ, mitochondrial (Q0CDB9; by sequence model)
- Bacillus amyloliquefaciens (Bacillus velezensis): argJ, Arginine biosynthesis bifunctional protein ArgJ (Q9ZJ14; by sequence model)
- Bacillus anthracis: argJ, Arginine biosynthesis bifunctional protein ArgJ (Q81M96; by sequence model)
- Bacillus cereus (strain ATCC 10987 / NRS 248): argJ, Arginine biosynthesis bifunctional protein ArgJ (P62057; by sequence model)
- Bacillus cereus (strain ATCC 14579 / DSM 31 / CCUG 7414 / JCM 2152 / NBRC 15305 / NCIMB 9373 / NCTC 2599 / NRRL B-3711): argJ, Arginine biosynthesis bifunctional protein ArgJ (Q818W0; by sequence model)
- Bacillus cereus (strain ZK / E33L): argJ, Arginine biosynthesis bifunctional protein ArgJ (Q635F1; by sequence model)
- Bacillus licheniformis (strain ATCC 14580 / DSM 13 / JCM 2505 / CCUG 7422 / NBRC 12200 / NCIMB 9375 / NCTC 10341 / NRRL NRS-1264 / Gibson 46): argJ, Arginine biosynthesis bifunctional protein ArgJ (Q65LE9; by sequence model)
- Bacillus subtilis (strain 168): argJ, Arginine biosynthesis bifunctional protein ArgJ (P36843; by sequence model)
- Bacillus thuringiensis subsp. konkukian (strain 97-27): argJ, Arginine biosynthesis bifunctional protein ArgJ (Q6HE29; by sequence model)
- Bartonella henselae (strain ATCC 49882 / DSM 28221 / CCUG 30454 / Houston 1) (Rochalimaea henselae): argJ, Arginine biosynthesis bifunctional protein ArgJ (Q6G5T6; by sequence model)
- Bartonella quintana (strain Toulouse) (Rochalimaea quintana): argJ, Arginine biosynthesis bifunctional protein ArgJ (Q6G0Q6; by sequence model)
- Bifidobacterium longum (strain NCC 2705): argJ, Arginine biosynthesis bifunctional protein ArgJ (Q8G5F0; by sequence model)
- Blastomyces gilchristii (strain SLH14081) (Blastomyces dermatitidis): BDBG_08504, Arginine biosynthesis bifunctional protein ArgJ, mitochondrial (C5K110; by sequence model)
- Bordetella bronchiseptica (strain ATCC BAA-588 / NCTC 13252 / RB50) (Alcaligenes bronchisepticus): argJ, Arginine biosynthesis bifunctional protein ArgJ (Q7WF54; by sequence model)
- Bordetella parapertussis (strain 12822 / ATCC BAA-587 / NCTC 13253): argJ, Arginine biosynthesis bifunctional protein ArgJ (Q7W3S6; by sequence model)
- Bordetella pertussis (strain Tohama I / ATCC BAA-589 / NCTC 13251): argJ, Arginine biosynthesis bifunctional protein ArgJ (Q7VSW3; by sequence model)
- Botrytis cinerea (strain B05.10) (Noble rot fungus) (Botryotinia fuckeliana): BC1G_06543, Arginine biosynthesis bifunctional protein ArgJ 1, mitochondrial (A6S146; by sequence model); BC1G_09566, Arginine biosynthesis bifunctional protein ArgJ 2, mitochondrial (A6S9T6; by sequence model)
- Bradyrhizobium diazoefficiens (strain JCM 10833 / BCRC 13528 / IAM 13628 / NBRC 14792 / USDA 110): argJ, Arginine biosynthesis bifunctional protein ArgJ (P59610; by sequence model)
- Brucella abortus biovar 1 (strain 9-941): argJ, Arginine biosynthesis bifunctional protein ArgJ (Q57AV8; by sequence model)
- Brucella melitensis biotype 1 (strain ATCC 23456 / CCUG 17765 / NCTC 10094 / 16M): argJ, Arginine biosynthesis bifunctional protein ArgJ (Q8YJF9; by sequence model)
- Brucella suis biovar 1 (strain 1330): argJ, Arginine biosynthesis bifunctional protein ArgJ (Q8FYE2; by sequence model)
- Burkholderia lata (strain ATCC 17760 / DSM 23089 / LMG 22485 / NCIMB 9086 / R18194 / 383): argJ, Arginine biosynthesis bifunctional protein ArgJ (Q39JW0; by sequence model)
- Burkholderia mallei (strain ATCC 23344): argJ, Arginine biosynthesis bifunctional protein ArgJ (Q62GT9; by sequence model)
- Burkholderia pseudomallei (strain 1710b): argJ, Arginine biosynthesis bifunctional protein ArgJ (Q3JNE9; by sequence model)
- Burkholderia pseudomallei (strain K96243): argJ, Arginine biosynthesis bifunctional protein ArgJ (Q63QK7; by sequence model)
- Caldanaerobacter subterraneus subsp. tengcongensis (strain DSM 15242 / JCM 11007 / NBRC 100824 / MB4) (Thermoanaerobacter tengcongensis): argJ, Arginine biosynthesis bifunctional protein ArgJ (Q8R7B9; by sequence model)
- Candida albicans (strain SC5314 / ATCC MYA-2876) (Yeast): ECM42, Arginine biosynthesis bifunctional protein ArgJ, mitochondrial (Q5AH38; by sequence model)
- Candida albicans (strain WO-1) (Yeast): CAWG_05565, Arginine biosynthesis bifunctional protein ArgJ, mitochondrial (C4YTS0; by sequence model)
- Candida dubliniensis (strain CD36 / ATCC MYA-646 / CBS 7987 / NCPF 3949 / NRRL Y-17841) (Yeast): CD36_71970, Arginine biosynthesis bifunctional protein ArgJ, mitochondrial (B9WK98; by sequence model)
- Candida glabrata (strain ATCC 2001 / BCRC 20586 / JCM 3761 / NBRC 0622 / NRRL Y-65 / CBS 138) (Yeast) (Nakaseomyces glabratus): CAGL0F06501g, Arginine biosynthesis bifunctional protein ArgJ, mitochondrial (Q6FU44; by sequence model)
- Candida tropicalis (strain ATCC MYA-3404 / T1) (Yeast): CTRG_05048, Arginine biosynthesis bifunctional protein ArgJ, mitochondrial (C5MG55; by sequence model)
- Carboxydothermus hydrogenoformans (strain ATCC BAA-161 / DSM 6008 / Z-2901): argJ, Arginine biosynthesis bifunctional protein ArgJ (Q3A9W1; by sequence model)
- Caulobacter vibrioides (strain ATCC 19089 / CIP 103742 / CB 15) (Caulobacter crescentus): argJ, Arginine biosynthesis bifunctional protein ArgJ (Q9A3Y4; by sequence model)
- Chaetomium globosum (strain ATCC 6205 / CBS 148.51 / DSM 1962 / NBRC 6347 / NRRL 1970) (Soil fungus): CHGG_02627, Arginine biosynthesis bifunctional protein ArgJ, mitochondrial (Q2HAX7; by sequence model)
- Chlorobaculum tepidum (strain ATCC 49652 / DSM 12025 / NBRC 103806 / TLS) (Chlorobium tepidum): argJ, Arginine biosynthesis bifunctional protein ArgJ (P59611; by sequence model)
- Chlorobium chlorochromatii (strain CaD3): argJ, Arginine biosynthesis bifunctional protein ArgJ (Q3ASI6; by sequence model)
- Chromobacterium violaceum (strain ATCC 12472 / DSM 30191 / JCM 1249 / CCUG 213 / NBRC 12614 / NCIMB 9131 / NCTC 9757 / MK): argJ, Arginine biosynthesis bifunctional protein ArgJ (Q7P0T8; by sequence model)
- Citrullus lanatus (Watermelon) (Citrullus vulgaris): Arginine biosynthesis bifunctional protein ArgJ, chloroplastic (Q3C251; by sequence model)
- Clavispora lusitaniae (strain ATCC 42720) (Yeast) (Candida lusitaniae): CLUG_03318, Arginine biosynthesis bifunctional protein ArgJ, mitochondrial (C4Y584; by sequence model)
- Clostridium acetobutylicum (strain ATCC 824 / DSM 792 / JCM 1419 / IAM 19013 / LMG 5710 / NBRC 13948 / NRRL B-527 / VKM B-1787 / 2291 / W): argJ2, Arginine biosynthesis bifunctional protein ArgJ 2 (Q97ET6; by sequence model); argJ1, Arginine biosynthesis bifunctional protein ArgJ 1 (Q97GH6; by sequence model)
- Coccidioides posadasii (strain C735) (Valley fever fungus): CPC735_027380, Arginine biosynthesis bifunctional protein ArgJ, mitochondrial (C5P7K2; by sequence model)
- Colwellia psychrerythraea (strain 34H / ATCC BAA-681) (Vibrio psychroerythus): argJ, Arginine biosynthesis bifunctional protein ArgJ (Q486G0; by sequence model)
- Coprinopsis cinerea (strain Okayama-7 / 130 / ATCC MYA-4618 / FGSC 9003) (Inky cap fungus) (Hormographiella aspergillata): CC1G_08401, Arginine biosynthesis bifunctional protein ArgJ, mitochondrial (A8NAN2; by sequence model)
- Corynebacterium diphtheriae (strain ATCC 700971 / NCTC 13129 / Biotype gravis): argJ, Arginine biosynthesis bifunctional protein ArgJ (P62059; by sequence model)
- Corynebacterium efficiens (strain DSM 44549 / YS-314 / AJ 12310 / JCM 11189 / NBRC 100395): argJ, Arginine biosynthesis bifunctional protein ArgJ (Q8FTN4; by sequence model)
- Corynebacterium glutamicum (Brevibacterium saccharolyticum): argJ, Arginine biosynthesis bifunctional protein ArgJ (P62058; by sequence model)
- Corynebacterium glutamicum (strain ATCC 13032 / DSM 20300 / JCM 1318 / BCRC 11384 / CCUG 27702 / LMG 3730 / NBRC 12168 / NCIMB 10025 / NRRL B-2784 / 534): argJ, Arginine biosynthesis bifunctional protein ArgJ (Q59280; by sequence model)
- Corynebacterium jeikeium (strain K411): argJ, Arginine biosynthesis bifunctional protein ArgJ (Q4JW03; by sequence model)
- Cryptococcus deneoformans (strain B-3501A) (Cryptococcus neoformans var. neoformans serotype D): CNBD2760, Arginine biosynthesis bifunctional protein ArgJ, mitochondrial (P0CM21; by sequence model)
- Cryptococcus deneoformans (strain JEC21 / ATCC MYA-565) (Cryptococcus neoformans var. neoformans serotype D): CND03570, Arginine biosynthesis bifunctional protein ArgJ, mitochondrial (P0CM20; by sequence model)
- Cupriavidus pinatubonensis (strain JMP 134 / LMG 1197) (Cupriavidus necator (strain JMP 134)): argJ, Arginine biosynthesis bifunctional protein ArgJ (Q46X04; by sequence model)
- Debaryomyces hansenii (strain ATCC 36239 / CBS 767 / BCRC 21394 / JCM 1990 / NBRC 0083 / IGC 2968) (Yeast) (Torulaspora hansenii): DEHA2F19382g, Arginine biosynthesis bifunctional protein ArgJ, mitochondrial (Q6BKT4; by sequence model)
- Dechloromonas aromatica (strain RCB): argJ, Arginine biosynthesis bifunctional protein ArgJ (Q47AB5; by sequence model)
- Dehalococcoides mccartyi (strain ATCC BAA-2266 / KCTC 15142 / 195) (Dehalococcoides ethenogenes (strain 195)): argJ, Arginine biosynthesis bifunctional protein ArgJ (Q3Z731; by sequence model)
- Dehalococcoides mccartyi (strain CBDB1): argJ, Arginine biosynthesis bifunctional protein ArgJ (Q3ZYG4; by sequence model)
- Deinococcus radiodurans (strain ATCC 13939 / DSM 20539 / JCM 16871 / CCUG 27074 / LMG 4051 / NBRC 15346 / NCIMB 9279 / VKM B-1422 / R1): argJ, Arginine biosynthesis bifunctional protein ArgJ (Q9RTQ2; by sequence model)
- Desulfotalea psychrophila (strain LSv54 / DSM 12343): argJ, Arginine biosynthesis bifunctional protein ArgJ (Q6AJL0; by sequence model)
- Dictyostelium discoideum (Social amoeba): argJ, Arginine biosynthesis bifunctional protein ArgJ, mitochondrial (Q54DY1; by sequence model)
- Eremothecium gossypii (strain ATCC 10895 / CBS 109.51 / FGSC 9923 / NRRL Y-1056) (Yeast) (Ashbya gossypii): ADR138C, Arginine biosynthesis bifunctional protein ArgJ, mitochondrial (Q759Y5; by sequence model)
- Fusarium vanettenii (strain ATCC MYA-4622 / CBS 123669 / FGSC 9596 / NRRL 45880 / 77-13-4) (Fusarium solani subsp. pisi): NECHADRAFT_96275, Arginine biosynthesis bifunctional protein ArgJ, mitochondrial (C7YUB3; by sequence model)
- Geobacillus kaustophilus (strain HTA426): argJ, Arginine biosynthesis bifunctional protein ArgJ (Q5L1V4; by sequence model)
- Geobacter sulfurreducens (strain ATCC 51573 / DSM 12127 / PCA): argJ, Arginine biosynthesis bifunctional protein ArgJ (P62061; by sequence model)
- Gloeobacter violaceus (strain ATCC 29082 / PCC 7421): argJ, Arginine biosynthesis bifunctional protein ArgJ (Q7NE46; by sequence model)
- Gluconobacter oxydans (strain 621H) (Gluconobacter suboxydans): argJ, Arginine biosynthesis bifunctional protein ArgJ (Q5FQD0; by sequence model)
- Halalkalibacterium halodurans (strain ATCC BAA-125 / DSM 18197 / FERM 7344 / JCM 9153 / C-125) (Bacillus halodurans): argJ, Arginine biosynthesis bifunctional protein ArgJ (Q9K8V3; by sequence model)
- Helicobacter hepaticus (strain ATCC 51449 / 3B1): argJ, Arginine biosynthesis bifunctional protein ArgJ (Q93EJ3; by sequence model)
- Heterostelium pallidum (strain ATCC 26659 / Pp 5 / PN500) (Cellular slime mold) (Polysphondylium pallidum): PPL_00785, Arginine biosynthesis bifunctional protein ArgJ, mitochondrial (D3AXF4; by sequence model)
- Histoplasma mississippiense (Darling's disease fungus): HCAG_02997, Arginine biosynthesis bifunctional protein ArgJ, mitochondrial (A6R040; by sequence model)
- Kluyveromyces lactis (strain ATCC 8585 / CBS 2359 / DSM 70799 / NBRC 1267 / NRRL Y-1140 / WM37) (Yeast) (Candida sphaerica): KLLA0F26268g, Arginine biosynthesis bifunctional protein ArgJ, mitochondrial (Q6CII9; by sequence model)
- Komagataella phaffii (strain GS115 / ATCC 20864) (Yeast) (Pichia pastoris): PAS_chr3_0176, Arginine biosynthesis bifunctional protein ArgJ, mitochondrial (C4R3R8; by sequence model)
- Laccaria bicolor (strain S238N-H82 / ATCC MYA-4686) (Bicoloured deceiver) (Laccaria laccata var. bicolor): LACBIDRAFT_324786, Arginine biosynthesis bifunctional protein ArgJ, mitochondrial (B0D316; by sequence model)
- Lachancea thermotolerans (strain ATCC 56472 / CBS 6340 / NRRL Y-8284) (Yeast) (Kluyveromyces thermotolerans): KLTH0B04488g, Arginine biosynthesis bifunctional protein ArgJ, mitochondrial (C5DCN3; by sequence model)
- Lactiplantibacillus plantarum (strain ATCC BAA-793 / NCIMB 8826 / WCFS1) (Lactobacillus plantarum): argJ, Arginine biosynthesis bifunctional protein ArgJ (O08319; by sequence model)
- Lactococcus lactis subsp. lactis (strain IL1403) (Streptococcus lactis): argJ, Arginine biosynthesis bifunctional protein ArgJ (Q9CHD4; by sequence model)
- Leptospira interrogans serogroup Icterohaemorrhagiae serovar Lai (strain 56601): argJ, Arginine biosynthesis bifunctional protein ArgJ (Q8EYV8; by sequence model)
- Leptospira interrogans serogroup Icterohaemorrhagiae serovar copenhageni (strain Fiocruz L1-130): argJ, Arginine biosynthesis bifunctional protein ArgJ (P62062; by sequence model)
- Listeria innocua serovar 6a (strain ATCC BAA-680 / CLIP 11262): argJ, Arginine biosynthesis bifunctional protein ArgJ (Q92BB8; by sequence model)
- Listeria monocytogenes serotype 4b (strain F2365): argJ, Arginine biosynthesis bifunctional protein ArgJ (Q71Z77; by sequence model)
- Listeria monocytogenes serovar 1/2a (strain ATCC BAA-679 / EGD-e): argJ, Arginine biosynthesis bifunctional protein ArgJ (Q8Y6U2; by sequence model)
- Lodderomyces elongisporus (strain ATCC 11503 / CBS 2605 / JCM 1781 / NBRC 1676 / NRRL YB-4239) (Yeast) (Saccharomyces elongisporus): LELG_05508, Arginine biosynthesis bifunctional protein ArgJ, mitochondrial (A5E7B9; by sequence model)
- Malassezia globosa (strain ATCC MYA-4612 / CBS 7966) (Dandruff-associated fungus): MGL_3505, Arginine biosynthesis bifunctional protein ArgJ, mitochondrial (A8Q9M0; by sequence model)
- Mesorhizobium japonicum (strain LMG 29417 / CECT 9101 / MAFF 303099) (Mesorhizobium loti (strain MAFF 303099)): argJ, Arginine biosynthesis bifunctional protein ArgJ (Q98G72; by sequence model)
- Methanococcus maripaludis (strain C5 / ATCC BAA-1333): argJ, Glutamate N-acetyltransferase (A4FXT1; by sequence model)
- Methanococcus maripaludis (strain C6 / ATCC BAA-1332): argJ, Glutamate N-acetyltransferase (A9AB46; by sequence model)
- Methanococcus maripaludis (strain C7 / ATCC BAA-1331): argJ, Glutamate N-acetyltransferase (A6VFI9; by sequence model)
- Methanococcus maripaludis (strain DSM 14266 / JCM 13030 / NBRC 101832 / S2 / LL): argJ, Glutamate N-acetyltransferase (P62065; by sequence model)
- Methanococcus vannielii (strain ATCC 35089 / DSM 1224 / JCM 13029 / OCM 148 / SB): argJ, Glutamate N-acetyltransferase (A6UN66; by sequence model)
- Methanopyrus kandleri (strain AV19 / DSM 6324 / JCM 9639 / NBRC 100938): argJ, Glutamate N-acetyltransferase (Q8TX15; by sequence model)
- Methanosarcina acetivorans (strain ATCC 35395 / DSM 2834 / JCM 12185 / C2A): argJ, Glutamate N-acetyltransferase (Q8TK55; by sequence model)
- Methanosarcina mazei (strain ATCC BAA-159 / DSM 3647 / Goe1 / Go1 / JCM 11833 / OCM 88) (Methanosarcina frisia): argJ, Glutamate N-acetyltransferase (Q8PZL8; by sequence model)
- Methanothermobacter thermautotrophicus (strain ATCC 29096 / DSM 1053 / JCM 10044 / NBRC 100330 / Delta H) (Methanobacterium thermoautotrophicum): argJ, Glutamate N-acetyltransferase (O26284; by sequence model)
- Methylococcus capsulatus (strain ATCC 33009 / NCIMB 11132 / Bath): argJ, Arginine biosynthesis bifunctional protein ArgJ (Q607S6; by sequence model)
- Meyerozyma guilliermondii (strain ATCC 6260 / CBS 566 / DSM 6381 / JCM 1539 / NBRC 10279 / NRRL Y-324) (Yeast) (Candida guilliermondii): PGUG_00255, Arginine biosynthesis bifunctional protein ArgJ, mitochondrial (A5DAF0; by sequence model)
- Mycobacterium bovis (strain ATCC BAA-935 / AF2122/97): argJ, Arginine biosynthesis bifunctional protein ArgJ (P63572; by sequence model)
- Mycobacterium leprae (strain TN): argJ, Arginine biosynthesis bifunctional protein ArgJ (Q9CC14; by sequence model)
- Mycobacterium tuberculosis (strain ATCC 25618 / H37Rv): argJ, Arginine biosynthesis bifunctional protein ArgJ (P9WPZ3; by sequence model)
- Mycobacterium tuberculosis (strain CDC 1551 / Oshkosh): argJ, Arginine biosynthesis bifunctional protein ArgJ (P9WPZ2; by sequence model)
- Mycolicibacterium paratuberculosis (strain ATCC BAA-968 / K-10) (Mycobacterium paratuberculosis): argJ, Arginine biosynthesis bifunctional protein ArgJ (P62063; by sequence model)
- Mycosarcoma maydis (Corn smut fungus) (Ustilago maydis): UMAG_10308, Arginine biosynthesis bifunctional protein ArgJ, mitochondrial (P0CH65; by sequence model)
- Neisseria gonorrhoeae: argJ, Arginine biosynthesis bifunctional protein ArgJ (P38434; by sequence model)
- Neisseria gonorrhoeae (strain ATCC 700825 / FA 1090): argJ, Arginine biosynthesis bifunctional protein ArgJ (Q5F7I3; by sequence model)
- Neisseria meningitidis serogroup A / serotype 4A (strain DSM 15465 / Z2491): argJ, Arginine biosynthesis bifunctional protein ArgJ (P63573; by sequence model)
- Neisseria meningitidis serogroup B (strain ATCC BAA-335 / MC58): argJ, Arginine biosynthesis bifunctional protein ArgJ (P63574; by sequence model)
- Neurospora crassa (strain ATCC 24698 / 74-OR23-1A / CBS 708.71 / DSM 1257 / FGSC 987): B9K17.150, Arginine biosynthesis bifunctional protein ArgJ, mitochondrial (A7UWD5; by sequence model)
- Nitratidesulfovibrio vulgaris (strain ATCC 29579 / DSM 644 / CCUG 34227 / NCIMB 8303 / VKM B-1760 / Hildenborough) (Desulfovibrio vulgaris): argJ, Arginine biosynthesis bifunctional protein ArgJ (P62060; by sequence model)
- Nitrobacter winogradskyi (strain ATCC 25391 / DSM 10237 / CIP 104748 / NCIMB 11846 / Nb-255): argJ, Arginine biosynthesis bifunctional protein ArgJ (Q3SVN6; by sequence model)
- Nitrosococcus oceani (strain ATCC 19707 / BCRC 17464 / JCM 30415 / NCIMB 11848 / C-107): argJ, Arginine biosynthesis bifunctional protein ArgJ (Q3J7A0; by sequence model)
- Nitrosomonas europaea (strain ATCC 19718 / CIP 103999 / KCTC 2705 / NBRC 14298): argJ, Arginine biosynthesis bifunctional protein ArgJ (Q82SU1; by sequence model)
- Nocardia farcinica (strain IFM 10152): argJ, Arginine biosynthesis bifunctional protein ArgJ (Q5YYF8; by sequence model)
- Nostoc sp. (strain PCC 7120 / SAG 25.82 / UTEX 2576): argJ2, Arginine biosynthesis bifunctional protein ArgJ 2 (Q8YPF9; by sequence model); argJ1, Arginine biosynthesis bifunctional protein ArgJ 1 (Q8YVA8; by sequence model)
- Oceanobacillus iheyensis (strain DSM 14371 / CIP 107618 / JCM 11309 / KCTC 3954 / HTE831): argJ, Arginine biosynthesis bifunctional protein ArgJ (Q8CUN1; by sequence model)
- Oryza sativa subsp. indica (Rice): OsI_11009, Arginine biosynthesis bifunctional protein ArgJ, chloroplastic (B8AL33; by sequence model)
- Oryza sativa subsp. japonica (Rice): Os03g0279400, Arginine biosynthesis bifunctional protein ArgJ, chloroplastic (Q10N79; by sequence model)
- Ostreococcus lucimarinus (strain CCE9901): OSTLU_33128, Arginine biosynthesis bifunctional protein ArgJ, chloroplastic (A4S1K1; by sequence model)
- Paracoccidioides brasiliensis (strain Pb03): PABG_05513, Arginine biosynthesis bifunctional protein ArgJ, mitochondrial (C0SCV8; by sequence model)
- Paracoccidioides brasiliensis (strain Pb18): PADG_05827, Arginine biosynthesis bifunctional protein ArgJ, mitochondrial (C1GEZ1; by sequence model)
- Paracoccidioides lutzii (strain ATCC MYA-826 / Pb01) (Paracoccidioides brasiliensis): PAAG_07327, Arginine biosynthesis bifunctional protein ArgJ, mitochondrial (C1H986; by sequence model)
- Parasynechococcus marenigrum (strain WH8102): argJ, Arginine biosynthesis bifunctional protein ArgJ (Q7U3S6; by sequence model)
- Penicillium rubens (strain ATCC 28089 / DSM 1075 / NRRL 1951 / Wisconsin 54-1255) (Penicillium chrysogenum): Pc22g15960, Arginine biosynthesis bifunctional protein ArgJ, mitochondrial (B6HQD4; by sequence model)
- Physcomitrium patens (Spreading-leaved earth moss) (Physcomitrella patens): PHYPADRAFT_213576, Arginine biosynthesis bifunctional protein ArgJ, chloroplastic (A9SLE5; by sequence model)
- Phytophthora infestans (strain T30-4) (Potato late blight agent): PITG_04698, Arginine biosynthesis bifunctional protein ArgJ, mitochondrial (D0N1U4; by sequence model)
- Podospora anserina (strain S / ATCC MYA-4624 / DSM 980 / FGSC 10383) (Pleurage anserina): Pa_2_2830, Arginine biosynthesis bifunctional protein ArgJ, mitochondrial (B2B4X6; by sequence model)
- Populus trichocarpa (Western balsam poplar) (Populus balsamifera subsp. trichocarpa): POPTRDRAFT_746969, Arginine biosynthesis bifunctional protein ArgJ, chloroplastic (B9NAN0; by sequence model)
- Postia placenta (strain ATCC 44394 / Madison 698-R) (Brown rot fungus) (Poria monticola): POSPLDRAFT_134690, Arginine biosynthesis bifunctional protein ArgJ, mitochondrial (B8PH83; by sequence model)
- Prochlorococcus marinus (strain MIT 9313): argJ, Arginine biosynthesis bifunctional protein ArgJ (Q7V436; by sequence model)
- Prochlorococcus marinus (strain NATL2A): argJ, Arginine biosynthesis bifunctional protein ArgJ (Q46I07; by sequence model)
- Prochlorococcus marinus (strain SARG / CCMP1375 / SS120): argJ, Arginine biosynthesis bifunctional protein ArgJ (Q7VEF9; by sequence model)
- Prochlorococcus marinus subsp. pastoris (strain CCMP1986 / NIES-2087 / MED4): argJ, Arginine biosynthesis bifunctional protein ArgJ (Q7V3M5; by sequence model)
- Pseudomonas aeruginosa (strain ATCC 15692 / DSM 22644 / CIP 104116 / JCM 14847 / LMG 12228 / 1C / PRS 101 / PAO1): argJ, Arginine biosynthesis bifunctional protein ArgJ (Q9HW04; by sequence model)
- Pseudomonas fluorescens (strain ATCC BAA-477 / NRRL B-23932 / Pf-5): argJ, Arginine biosynthesis bifunctional protein ArgJ (Q4K7C2; by sequence model)
- Pseudomonas fluorescens (strain Pf0-1): argJ, Arginine biosynthesis bifunctional protein ArgJ (Q3K7U0; by sequence model)
- Pseudomonas putida (strain ATCC 47054 / DSM 6125 / CFBP 8728 / NCIMB 11950 / KT2440): argJ, Arginine biosynthesis bifunctional protein ArgJ (P59612; by sequence model)
- Pseudomonas savastanoi pv. phaseolicola (strain 1448A / Race 6) (Pseudomonas syringae pv. phaseolicola (strain 1448A / Race 6)): argJ, Arginine biosynthesis bifunctional protein ArgJ (Q48EG7; by sequence model)
- Pseudomonas syringae pv. syringae (strain B728a): argJ, Arginine biosynthesis bifunctional protein ArgJ (Q4ZNZ9; by sequence model)
- Pseudomonas syringae pv. tomato (strain ATCC BAA-871 / DC3000): argJ, Arginine biosynthesis bifunctional protein ArgJ (Q87WZ4; by sequence model)
- Psychrobacter arcticus (strain DSM 17307 / VKM B-2377 / 273-4): argJ, Arginine biosynthesis bifunctional protein ArgJ (Q4FSF9; by sequence model)
- Pyrenophora tritici-repentis (strain Pt-1C-BFP) (Wheat tan spot fungus) (Drechslera tritici-repentis): PTRG_01175, Arginine biosynthesis bifunctional protein ArgJ, mitochondrial (B2VVA8; by sequence model)
- Pyricularia oryzae (strain 70-15 / ATCC MYA-4617 / FGSC 8958) (Rice blast fungus) (Magnaporthe oryzae): MGG_04210, Arginine biosynthesis bifunctional protein ArgJ, mitochondrial (A4R5F6; by sequence model)
- Ralstonia nicotianae (strain ATCC BAA-1114 / GMI1000) (Ralstonia solanacearum): argJ, Arginine biosynthesis bifunctional protein ArgJ (Q8XVJ7; by sequence model)
- Rhizobium meliloti (strain 1021) (Ensifer meliloti) (Sinorhizobium meliloti): argJ, Arginine biosynthesis bifunctional protein ArgJ (Q92MJ1; by sequence model)
- Rhodococcoides fascians (Rhodococcus fascians): argJ, Arginine biosynthesis bifunctional protein ArgJ (P96426; by sequence model)
- Rhodopirellula baltica (strain DSM 10527 / NCIMB 13988 / SH1): argJ, Arginine biosynthesis bifunctional protein ArgJ (Q7UUJ7; by sequence model)
- Rhodopseudomonas palustris (strain ATCC BAA-98 / CGA009): argJ, Arginine biosynthesis bifunctional protein ArgJ (P62064; by sequence model)
- Ricinus communis (Castor bean): RCOM_1202350, Arginine biosynthesis bifunctional protein ArgJ, chloroplastic (B9SZB6; by sequence model)
- Ruegeria pomeroyi (strain ATCC 700808 / DSM 15171 / DSS-3) (Silicibacter pomeroyi): argJ, Arginine biosynthesis bifunctional protein ArgJ (Q5LWL6; by sequence model)
- Saccharomyces cerevisiae (strain ATCC 204508 / S288c) (Baker's yeast): ARG7, Arginine biosynthesis bifunctional protein ArgJ, mitochondrial (Q04728; by sequence model)
- Saccharomyces cerevisiae (strain AWRI1631) (Baker's yeast): ARG7, Arginine biosynthesis bifunctional protein ArgJ, mitochondrial (B5VPI9; by sequence model)
- Saccharomyces cerevisiae (strain JAY291) (Baker's yeast): ARG7, Arginine biosynthesis bifunctional protein ArgJ, mitochondrial (C7GL62; by sequence model)
- Saccharomyces cerevisiae (strain Lalvin EC1118 / Prise de mousse) (Baker's yeast): ARG7, Arginine biosynthesis bifunctional protein ArgJ, mitochondrial (C8ZER4; by sequence model)
- Saccharomyces cerevisiae (strain RM11-1a) (Baker's yeast): ARG7, Arginine biosynthesis bifunctional protein ArgJ, mitochondrial (B3LLV5; by sequence model)
- Saccharomyces cerevisiae (strain YJM789) (Baker's yeast): ARG7, Arginine biosynthesis bifunctional protein ArgJ, mitochondrial (A6ZMC1; by sequence model)
- Scheffersomyces stipitis (strain ATCC 58785 / CBS 6054 / NBRC 10063 / NRRL Y-11545) (Yeast) (Pichia stipitis): PICST_60752, Arginine biosynthesis bifunctional protein ArgJ, mitochondrial (A3LWC0; by sequence model)
- Schizosaccharomyces japonicus (strain yFS275 / FY16936) (Fission yeast): SJAG_01592, Arginine biosynthesis bifunctional protein ArgJ, mitochondrial (B6JYD2; by sequence model)
- Schizosaccharomyces pombe (strain 972 / ATCC 24843) (Fission yeast): SPBC1271.14, Arginine biosynthesis bifunctional protein ArgJ, mitochondrial (O94346; by sequence model)
- Sclerotinia sclerotiorum (strain ATCC 18683 / 1980 / Ss-1) (White mold) (Whetzelinia sclerotiorum): SS1G_00621, Arginine biosynthesis bifunctional protein ArgJ 1, mitochondrial (A7E5P6; by sequence model); SS1G_03359, Arginine biosynthesis bifunctional protein ArgJ 2, mitochondrial (A7EDG9; by sequence model)
- Shouchella clausii (strain KSM-K16) (Alkalihalobacillus clausii): argJ, Arginine biosynthesis bifunctional protein ArgJ (Q5WEW8; by sequence model)
- Sordaria macrospora (strain ATCC MYA-333 / DSM 997 / K(L3346) / K-hell): SMAC_03990, Arginine biosynthesis bifunctional protein ArgJ, mitochondrial (D1ZHR9; by sequence model)
- Sorghum bicolor (Sorghum) (Sorghum vulgare): Sb01g039230, Arginine biosynthesis bifunctional protein ArgJ, chloroplastic (C5WPC2; by sequence model)
- Staphylococcus aureus (strain COL): argJ, Arginine biosynthesis bifunctional protein ArgJ (Q5HJJ0; by sequence model)
- Staphylococcus aureus (strain MRSA252): argJ, Arginine biosynthesis bifunctional protein ArgJ (Q6GKC3; by sequence model)
- Staphylococcus aureus (strain MSSA476): argJ, Arginine biosynthesis bifunctional protein ArgJ (Q6GCU3; by sequence model)
- Staphylococcus aureus (strain MW2): argJ, Arginine biosynthesis bifunctional protein ArgJ (Q8NYM7; by sequence model)
- Staphylococcus aureus (strain Mu50 / ATCC 700699): argJ, Arginine biosynthesis bifunctional protein ArgJ (P63575; by sequence model)
- Staphylococcus aureus (strain N315): argJ, Arginine biosynthesis bifunctional protein ArgJ (P63576; by sequence model)
- Staphylococcus epidermidis (strain ATCC 12228 / FDA PCI 1200): argJ, Arginine biosynthesis bifunctional protein ArgJ (Q8CSF9; by sequence model)
- Staphylococcus epidermidis (strain ATCC 35984 / DSM 28319 / BCRC 17069 / CCUG 31568 / BM 3577 / RP62A): argJ, Arginine biosynthesis bifunctional protein ArgJ (Q5HP22; by sequence model)
- Staphylococcus saprophyticus subsp. saprophyticus (strain ATCC 15305 / DSM 20229 / NCIMB 8711 / NCTC 7292 / S-41): argJ, Arginine biosynthesis bifunctional protein ArgJ (Q4A0N0; by sequence model)
- Streptococcus mutans serotype c (strain ATCC 700610 / UA159): argJ, Arginine biosynthesis bifunctional protein ArgJ (Q8DV45; by sequence model)
- Streptococcus thermophilus (strain ATCC BAA-250 / LMG 18311): argJ, Arginine biosynthesis bifunctional protein ArgJ (Q5M5L0; by sequence model)
- Streptococcus thermophilus (strain CNRZ 1066): argJ, Arginine biosynthesis bifunctional protein ArgJ (Q5M122; by sequence model)
- Streptomyces avermitilis (strain ATCC 31267 / DSM 46492 / JCM 5070 / NBRC 14893 / NCIMB 12804 / NRRL 8165 / MA-4680): argJ, Arginine biosynthesis bifunctional protein ArgJ (Q828A5; by sequence model)
- Streptomyces coelicolor (strain ATCC BAA-471 / A3(2) / M145): argJ, Arginine biosynthesis bifunctional protein ArgJ (Q8CK24; by sequence model)
- Symbiobacterium thermophilum (strain DSM 24528 / JCM 14929 / IAM 14863 / T): argJ, Arginine biosynthesis bifunctional protein ArgJ (Q67KC5; by sequence model)
- Synechococcus sp. (strain ATCC 27144 / PCC 6301 / SAUG 1402/1) (Anacystis nidulans): argJ, Arginine biosynthesis bifunctional protein ArgJ (Q5MZY1; by sequence model)
- Synechocystis sp. (strain ATCC 27184 / PCC 6803 / Kazusa): argJ, Arginine biosynthesis bifunctional protein ArgJ (P74122; by sequence model)
- Syntrophotalea carbinolica (strain DSM 2380 / NBRC 103641 / GraBd1) (Pelobacter carbinolicus): argJ, Arginine biosynthesis bifunctional protein ArgJ (Q3A246; by sequence model)
- Talaromyces marneffei (strain ATCC 18224 / CBS 334.59 / QM 7333) (Penicillium marneffei): PMAA_083870, Arginine biosynthesis bifunctional protein ArgJ, mitochondrial (B6QFZ6; by sequence model)
- Talaromyces stipitatus (strain ATCC 10500 / CBS 375.48 / QM 6759 / NRRL 1006) (Penicillium stipitatum): TSTA_118750, Arginine biosynthesis bifunctional protein ArgJ, mitochondrial (B8M9V7; by sequence model)
- Thalassiosira pseudonana (Marine diatom) (Cyclotella nana): THAPSDRAFT_2779, Arginine biosynthesis bifunctional protein ArgJ, mitochondrial (B8BVB6; by sequence model)
- Thermobifida fusca (strain YX): argJ, Arginine biosynthesis bifunctional protein ArgJ (Q47N80; by sequence model)
- Thermosynechococcus vestitus (strain NIES-2133 / IAM M-273 / BP-1): argJ, Arginine biosynthesis bifunctional protein ArgJ (Q8DHN4; by sequence model)
- Thermotoga maritima (strain ATCC 43589 / DSM 3109 / JCM 10099 / NBRC 100826 / MSB8): argJ, Arginine biosynthesis bifunctional protein ArgJ (Q9X2A3; by sequence model)
- Thermus thermophilus (strain ATCC 27634 / DSM 579 / HB8): argJ, Arginine biosynthesis bifunctional protein ArgJ (Q5SJ18; by sequence model)
- Thermus thermophilus (strain ATCC BAA-163 / DSM 7039 / HB27): argJ, Arginine biosynthesis bifunctional protein ArgJ (P96137; by sequence model)
- Thiobacillus denitrificans (strain ATCC 25259 / T1): argJ, Arginine biosynthesis bifunctional protein ArgJ (Q3SMQ9; by sequence model)
- Uncinocarpus reesii (strain UAMH 1704) (Gymnoascus siglerae): UREG_04192, Arginine biosynthesis bifunctional protein ArgJ, mitochondrial (C4JMY4; by sequence model)
- Vanderwaltozyma polyspora (strain ATCC 22028 / DSM 70294 / BCRC 21397 / CBS 2163 / NBRC 10782 / NRRL Y-8283 / UCD 57-17) (Kluyveromyces polysporus): Kpol_1073p15, Arginine biosynthesis bifunctional protein ArgJ, mitochondrial (A7TPS8; by sequence model)
- Verticillium alfalfae (strain VaMs.102 / ATCC MYA-4576 / FGSC 10136) (Verticillium wilt of alfalfa) (Verticillium albo-atrum): VDBG_00178, Arginine biosynthesis bifunctional protein ArgJ, mitochondrial (C9S923; by sequence model)
- Vitis vinifera (Grape): VITISV_037692, Arginine biosynthesis bifunctional protein ArgJ, chloroplastic (A5AEC8; by sequence model)
- Wolinella succinogenes (strain ATCC 29543 / DSM 1740 / CCUG 13145 / JCM 31913 / LMG 7466 / NCTC 11488 / FDC 602W) (Vibrio succinogenes): argJ, Arginine biosynthesis bifunctional protein ArgJ (Q7MAC9; by sequence model)
- Yarrowia lipolytica (strain CLIB 122 / E 150) (Yeast) (Candida lipolytica): YALI0E13057g, Arginine biosynthesis bifunctional protein ArgJ, mitochondrial (Q6C627; by sequence model)
- Zea mays (Maize): Arginine biosynthesis bifunctional protein ArgJ, chloroplastic (C0PF72; by sequence model)
- Zygosaccharomyces rouxii (Yeast) (Saccharomyces rouxii): ZYRO0E01232g, Arginine biosynthesis bifunctional protein ArgJ, mitochondrial (C5E3Y4; by sequence model)
- Zymomonas mobilis subsp. mobilis (strain ATCC 31821 / ZM4 / CP4): argJ, Arginine biosynthesis bifunctional protein ArgJ (Q5NP13; by sequence model)

Literature: PMID:5972370, PMID:17651682, PMID:11985581, PMID:10931207
